Automatic matches of the figure's words to Homo sapiens gene names (unchecked): SCAP, DGCR8, SNIP1, RAN, DICER1, TARBP2, TNRC6A

Caption: miRNA process pathway. The figure is recreated according to refs.,,–,
Paper: Comprehensive analysis of the impact of SNPs and CNVs on human microRNAs and their regulatory genes. Shiwei Duan, et al. RNA Biol. ;6(4):412-425. PMC2783774, F4
Pathway figure: miRNA process pathway
